Granins
Organism: Homo sapiens
Source: HGNC, mainclass

Members (8):
1. CHGA, CHGB, GNAS, PCSK1N, SCG2, SCG3, SCG5, VGF